ABCC6P1 (Homo sapiens): relations recorded in Comparative Toxicogenomics Database
This database curates links between chemicals and genes. Its gene-to-gene pairs are inferred by rule, often only because both genes are linked to the same chemical, so the cited papers may not show a direct effect.

ABCC6P1 has its expression controlled by NOG [PMID 27188386].
ABCC6P1 is affected by N,N-diethyl-m-toluamide [PMID 28991164]; N-Nitrosopyrrolidine [PMID 32234424]; O-methyleugenol [PMID 32234424]; Rosiglitazone [PMID 25572481]; aflatoxin B1 [PMID 30157460, 32234424]; benzo[a]pyrene [PMID 30157460, 32234424]; butanal [PMID 26079696]; dorsomorphin [PMID 27188386]; entinostat [PMID 26272509, 27188386]; fipronil [PMID 28991164]; paracetamol [PMID 29067470]; sodium arsenite [PMID 29301061]; sunitinib [PMID 31533062]; troglitazone [PMID 25572481]; valproic acid [PMID 29154799].